Organism: Homo sapiens
Source: UniProt keyword, keyword

Members (78):
- AGL, AMY1A, AMY1B, AMY1C, AMY2A, AMY2B, CEMIP, CEMIP2, CHIA, CHIT1, CTBS, DNPH1, ENGASE, FUCA1, FUCA2, GAA, GALC, GANAB, GANC, GBA1, GBA2, GBA3, GLA, GLB1, GLB1L, GLB1L2, GLB1L3, GUSB, HEXA, HEXB, HEXD, HYAL1, HYAL2, HYAL3, HYAL4, IDUA, KL, LCT, LYG1, LYG2, LYZ, LYZL1, LYZL2, LYZL6, MAN1A1, MAN1A2, MAN1B1, MAN1C1, MAN2A1, MAN2A2
- MAN2B1, MAN2B2, MAN2C1, MANBA, MGAM, MGAM2, MOGS, MUTYH, MYORG, NAGA, NAGLU, NEIL1, NEIL2, NEIL3, NEU1, NEU2, NEU3, NEU4, NTHL1, OGA, OGG1, PGGHG, SI, SMPD1, SMPDL3B, SPACA5B, SPAM1, TREH

Category: Glycosidase